MNXR121843: RXN-6401.c

Reaction: (R)-pantothenate (MNXM1371612) + H(+) (MNXM1) = beta-alanine (MNXM144) + (R)-pantolactone (MNXM1966)
Mass and charge balanced.
Compounds:
- (R)-pantothenate (MNXM1371612; chebi:29032), C9H16NO5, charge -1, SMILES CC(C)(CO)[C@@H](O)C(=O)NCCC(=O)[O-]
- H(+) (MNXM1; mnx:PROTON), H, charge 1, SMILES [H+]
- beta-alanine (MNXM144; chebi:57966), C3H7NO2, charge 0, SMILES [NH3+]CCC(=O)[O-]
- (R)-pantolactone (MNXM1966; chebi:16719), C6H10O3, charge 0, SMILES CC1(C)COC(=O)[C@@H]1O
EC numbers: 4.3.3; 6.3.2.-

The same reaction in each source database:
- MetaCyc RXN-6401: (R)-pantolactone + beta-alanine <=> H+ + (R)-pantothenate
- ModelSEED rxn24153 (RXN-6401.c): beta-Alanine + (R)-Pantolactone = H+ + PAN
